Causal activity model. Organism: Homo sapiens.

1. DNA-binding transcription activator activity, enabled by E2F5 [PMID 31028178]
   input: TP73 [PMID 31028178]

2. protein binding, enabled by E2F5 [PMID 31028178]

Gene products: E2F5, TP73

Model: enabled by E2F5 Hsap PMID:31028178